Pathway: L-proline biosynthesis
Organism: Streptococcus pyogenes serotype M4 (strain MGAS10750)

Class: Amino-acid biosynthesis

Sub-pathway: L-glutamate 5-semialdehyde from L-glutamate
Step 1 of 2: Glutamate 5-kinase, gene proB (MGAS10750_Spy1481), UniProt Q1J5F5, EC 2.7.2.11
  L-glutamate + ATP = L-glutamyl 5-phosphate + ADP [RHEA:14877]
  Location: Cytoplasm
  Function: Catalyzes the transfer of a phosphate group to glutamate to form L-glutamate 5-phosphate.
  Evidence for the pathway: by sequence model
Step 2 of 2: Gamma-glutamyl phosphate reductase, gene proA (MGAS10750_Spy1480), UniProt Q1J5F6, EC 1.2.1.41
  L-glutamate 5-semialdehyde + phosphate + NADP(+) = L-glutamyl 5-phosphate + NADPH + H(+) [RHEA:19541]
  Location: Cytoplasm
  Function: Catalyzes the NADPH-dependent reduction of L-glutamate 5-phosphate into L-glutamate 5-semialdehyde and phosphate. The product spontaneously undergoes cyclization to form 1-pyrroline-5-carboxylate.
  Evidence for the pathway: by sequence model
